NOTCH3 (notch receptor 3)
Homo sapiens, TRRUST v2

Content: regulatory links found by sentence-based text mining and checked by hand

Repressed targets (2):
- HES1 (hes family bHLH transcription factor 1): PMID 22117196
- APOD (apolipoprotein D): PMID 21705670

Targets, direction not stated (1):
- ASPH (aspartate beta-hydroxylase): PMID 21504125
